# alpha-EMTBL
KEGG compound C13720
Also called: alpha-Ethyl-alpha-methyl-thiobutyrolactone

Properties
  Formula: C7H12OS
  Exact mass: 144.0609
  Mol weight: 144.2346

Cross-references
  CAS: 103620-92-4
  PubChem: 586309
  ChEBI: 35058
  NIKKAJI: J345.137B
